Ortholog: phosphoadenosine phosphosulfate reductase
KEGG ortholog K00390
Symbol: cysH
EC: 1.8.4.8, 1.8.4.10

[Reactions catalysed]
- Thioredoxin + 3'-Phosphoadenylyl sulfate <=> Thioredoxin disulfide + Sulfite + Adenosine 3',5'-bisphosphate (R02021)

[Pathways]
- Sulfur metabolism (map00920)
- Metabolic pathways (map01100)
- Microbial metabolism in diverse environments (map01120)
- Sulfur cycle (map01320)

[Modules]
- Assimilatory sulfate reduction, sulfate => H2S (M00176)

[Functional classification]
- Enzymes > 1. Oxidoreductases > 1.8  Acting on a sulfur group of donors > 1.8.4  With a disulfide as acceptor > 1.8.4.8  phosphoadenylyl-sulfate reductase (thioredoxin)
- Enzymes > 1. Oxidoreductases > 1.8  Acting on a sulfur group of donors > 1.8.4  With a disulfide as acceptor > 1.8.4.10  adenylyl-sulfate reductase (thioredoxin)

[Genes in model organisms]
- Saccharomyces cerevisiae (budding yeast): MET16
- Escherichia coli K-12 MG1655: cysH
- Bacillus subtilis subsp. subtilis 168: yitB, cysH
- Schizosaccharomyces pombe (fission yeast): met16
- Mycobacterium tuberculosis H37Rv: cysH
- Pseudomonas aeruginosa PAO1: cysH
- Synechocystis sp. PCC 6803: cysH

[Cross-references]
- COG: COG0175
- GO: 0004604

[References]
- Berendt U et al. Reaction mechanism of thioredoxin: 3'-phospho-adenylylsulfate reductase investigated by site-directed mutagenesis. Eur J Biochem 233:347-56 (1995) PMID:7588765
- Bick JA et al. Identification of a new class of 5'-adenylylsulfate (APS) reductases from sulfate-assimilating bacteria. J Bacteriol 182:135-42 (2000) doi:10.1128/JB.182.1.135-142.2000
